Caption: Schematic illustration of disulfidptosis mechanism. (A) In condition of high glucose, glucose enters cells and produces sufficient NADPH via the pentose phosphate pathway. Cystine is reduced by NADPH to convert it to cysteine. (B) Cancer cells overexpressing cystine transporter SLC7A11 showed high cystine uptake coupled with the depletion of NAPDH under the circumstance of glucose starvation, inducing excessive accumulation of intracellular disulfide molecules and subsequent cell death. (C) The application of disulfidptosis.
Paper: Disulfidptosis: disulfide stress‐induced novel cell death pathway. You Shuai, et al. MedComm (2020). 2024 Jul;5(7):e579. PMC11214019, F1
Pathway figure: Disulfidptosis: disulfide stress‐induced novel cell death pathway
